# Aldophosphamide <=> Phosphoramide mustard + Acrolein
KEGG reaction R08279

[Equation]
Aldophosphamide <=> Phosphoramide mustard + Acrolein

[Compounds]
Acrolein (C01471, C3H4O)
Aldophosphamide (C07645, C7H15Cl2N2O3P)
Phosphoramide mustard (C07647, C4H11Cl2N2O2P)

[Substrate-product pairs]
Acrolein / Aldophosphamide (RC02189)
Aldophosphamide / Phosphoramide mustard (RC02242)

[Pathways]
Drug metabolism - cytochrome P450 (map00982)

[Comment]
spontaneous
